Ligand: BX-912
Type: synthetic organic

Targets:
3-phosphoinositide dependent protein kinase 1 [PDPK1] (inhibitor, inhibition; pIC50 7.6; human; PMID 15772071)
checkpoint kinase 1 [CHEK1] (inhibitor, inhibition; pIC50 6.1; human; PMID 15772071)
cyclin dependent kinase 2 [CDK2] (inhibitor, inhibition; pIC50 6.2; human; PMID 15772071)
glycogen synthase kinase 3 beta [GSK3B] (inhibitor, inhibition; pIC50 5.1; human; PMID 15772071)
kinase insert domain receptor [KDR] (inhibitor, inhibition; pIC50 6.4; human; PMID 15772071)
protein kinase A [PRKAR1A|PRKAR1B|PRKAR2A|PRKAR2B|PRKACA|PRKACB|PRKACG] (inhibitor, inhibition; pIC50 7.0; human; PMID 15772071)